Relations of Homo sapiens N-[(R)-4-phosphonatopantothenoyl]-L-cysteinate(3-) in HumanCyc, through Pathway Commons
These relations were computed from reaction records, so a cited paper may support only one of the underlying steps.

N-[(R)-4-phosphonatopantothenoyl]-L-cysteinate(3-) is produced from CTP(4-) [PMID 11923312, 12906824, 15893380].